MNXR194579: reaction in the MetaNetX namespace

Reaction: H2O2 (MNXM732620) + asc-DeltaC13-CoA (MNXM745876) = O2 (MNXM735438) + asc-C13-CoA (MNXM745877)
Mass and charge balanced.

The same reaction in each source database:
- Rhea 66228: asc-C13-CoA + O2 = asc-DeltaC13-CoA + H2O2
